Signaling-mediated Regulation of MicroRNA Processing
Signaling-mediated Regulation of MicroRNA Processing. Jia Shen, et al. Cancer Res. ;75(5):783-791. PMC4348149, F1

A. Regulatory factors involved in nuclear miRNA processing are summarized as indicated. Mediator, direct interacting partner; E-X, enhancing factor-X; R-X, reducing factor-X. B. The direct upstream regulators for miRNA shuttling have not yet been identified. However, the XPO5 function is compromised in human primary colorectal tumors with microsatellite instability due to frameshift mutations. C. TRBP is phosphorylated and stabilized by activated MAPK-ERK pathway. Phosphorylated TRBP stabilizes Dicer and enhances general miRNA processing with the exception of pre-let-7, which is inhibited by TRBP phosphorylation. D. Lin28 recognizes and binds to the loop of pre-let-7 and subsequently recruits TUT4 and/or TUTase7 to uridylate the miRNA precursor at the 3’ terminus. Polyuridylation inhibits Dicer cleavage and tags the precursor RNA for rapid degradation by nucleases. E. KSRP interacts with Dicer and facilitates miRNA processing by recognizing and anchoring to the conserved region of precursor terminal loop. F. The loop structure of pre-miRNAs is also recognized by MCPIP1, a Dicer antagonist, which binds to and cleaves the loops from precursors for degradation. G. Ago2 is stabilized and functionally potentiated by hydroxylation at P700 mediated by type I collagen hydroxylase whose expression level is elevated under hypoxia. H. In response to hypoxia, Ago2 is phosphorylated by internalized EGFR at Y393 due to enhanced EGFR-Ago2 association in MVBs. Phosphorylation of Ago2 decreases its binding to Dicer, which then suppresses the maturation of a subclass of miRNAs with long-loop structures in their precursors. This in turn reduces the RISC activity due to a decreased loading of mature miRNAs onto RISC under hypoxia. EE, early endosome; MVB, multivesicular body.

Possible Homo sapiens genes, matched automatically to the figure's text: DROSHA, DDX17, DDX5, DGCR8, MECP2, SNIP1, XPO5, BRCA1, AGO2, TUT4, TUT7, EGFR
